phosphatidylethanolamine (18:1(11Z)/18:2(9Z,12Z)) (cpd30467) in ModelSEED biochemistry

Formed in:
- H2O [inside] + ATP [inside] + phosphatidylethanolamine (18:1(11Z)/18:2(9Z,12Z)) [inside] => ADP [inside] + Phosphate [inside] + H+ [inside] + phosphatidylethanolamine (18:1(11Z)/18:2(9Z,12Z)) [outside] (rxn34434)
- 2 NADH + O2 + 2 H+ + phosphatidylethanolamine (18:1(11Z)/18:1(9Z)) <=> 2 H2O + 2 NAD + phosphatidylethanolamine (18:1(11Z)/18:2(9Z,12Z)) (rxn35016)
- 1-Acyl-sn-glycero-3-phosphoethanolamine (18:1(11Z)) + linoleic coenzyme A <=> CoA + phosphatidylethanolamine (18:1(11Z)/18:2(9Z,12Z)) (rxn35147)
Consumed in:
- 2 NADH + O2 + 2 H+ + phosphatidylethanolamine (18:1(11Z)/18:2(9Z,12Z)) <=> 2 H2O + 2 NAD + phosphatidylethanolamine (18:1(11Z)/18:3(5Z,9Z,12Z)) (rxn35012)
- H2O + phosphatidylethanolamine (18:1(11Z)/18:2(9Z,12Z)) <=> H+ + 1-Acyl-sn-glycero-3-phosphoethanolamine (18:1(11Z)) + linoleic acid (all cis C18:2) n-6 (rxn35188)
- H2O + phosphatidylethanolamine (18:1(11Z)/18:2(9Z,12Z)) <=> H+ + Aminoethanol + 1-(11Z)-octadecenoyl,2-(9Z,12Z)-octadecadienoyl-sn-glycerol 3-phosphate (rxn35201)